EC 1.1.2.4: D-lactate dehydrogenase (cytochrome) (BRENDA) (part 2 of 2)
Reaction: (R)-lactate + 2 ferricytochrome c = pyruvate + 2 ferrocytochrome c + 2 H+

Temperature range:
- 25-40 °C (25°C: about 75% of maximal activity, 40°C: about 95% of maximal activity); Oryza sativa Indica Group [An 2017]

pI:
- 5; Rhodopseudomonas palustris [Horikiri 2004]

pH stability:
- 3 (stable for short term exposure (30 s)); Saccharomyces cerevisiae [Gregolin 1963]
- 6.5 (very stable); Saccharomyces cerevisiae [Gregolin 1963]
- 7.25 (retains at least 25% activity down to pH 7.25, whereas it rapidly loses activity at lower pH values); Arabidopsis thaliana [Engqvist 2009]
- 7.5 (complete inactivation above pH 7.5); Saccharomyces cerevisiae [Gregolin 1963]
- 7.5-9.5; Rhodopseudomonas palustris [Horikiri 2004]

Thermal stability:
- 45 °C (30 min, about 10% loss of activity); Pseudomonas stutzeri [Ma 2007]
- 55 °C (10 min, about 90% loss of activity); Pseudomonas stutzeri [Ma 2007]
- 60 °C (rapid inactivation above); Rhodopseudomonas palustris [Horikiri 2004]
- 75 °C (2 min,about 90% loss of activity); Pseudomonas stutzeri [Ma 2007]

Stability:
- dithiothreitol and bovine serum albumin required for stability; Megasphaera elsdenii [Olson 1979a]
- very stable in cold; Saccharomyces cerevisiae [Gregolin 1963]

Storage:
- -20°C; Saccharomyces cerevisiae [Pohanka 2008]
- -20°C, as ammonium sulfate precipitate; Saccharomyces cerevisiae [Gregolin 1963]
- 4°C, 0.1 M Tris-buffer, pH 7.3, 20% loss of activity; Desulfovibrio vulgaris [Ogata 1981]
- 4°C, in presence of dithiothreitol, stable; Megasphaera elsdenii [Olson 1979a]

Cloning:
- gene amplification in Escherichia coli; Kluyveromyces lactis [Lodi 1998]
- gene DLD, expression of C-terminally GFP-tagged full-length enzyme under control of the CaMV35S promoter in Nicotiana benthamiana leaf epidermi. Overexpression of D-LDH ameliorates the growth of wild-type plants in the presence of D-lactate and methylglyoxal and reverses the increased sensitivity of dldh loss-of-function lines to these compounds; Arabidopsis thaliana [Welchen 2016]
- gene DLD1, 6fold overexpression of DLDH under the strong constitutive promoter prAOX in Hansenula polymorpha strain DELTAcyb2 tr6, a strain with impairment in glucose repression of AOX promoter and devoid of catalase and L-lactate-cytochrome c oxidoreductase activities; Ogataea angusta [Karkovska 2016]
- gene DLD1, recombinant expression in L-lactate-cytochrome c oxidoreductase CYB2 deficient Hansenula polymorpha strain NCYC495 leu1-1 is used for recombinant overexpression of the His6-tagged enzyme using the gene with a terminator region driven by the alcohol oxidase gene promoter. The mutant strain shows increased DlDH activity and abolished activity of flavocytochrome b2, EC 1.1.2.3; Ogataea angusta [Smutok 2014]
- in Saccharomyces cerevisiae, gene amplification in Escherichia coli; Kluyveromyces lactis [Lodi 1994]
- into vector pET16 and expressed in Escherichia coli BLR DE3 pLysS; Arabidopsis thaliana [Engqvist 2009]

Purification:
- by affinity chromatography; Saccharomyces cerevisiae [Pohanka 2008]
- by centrifugation, sonication and on Ni2+-NTA column, to near homogeneity; Arabidopsis thaliana [Engqvist 2009]
- by fast protein liquid chromatography on hydroxylapatite and on AH-Sepharose with covalently bound 4-hydroxy-a cyanocinnamic acid; Saccharomyces cerevisiae [Pohanka 2009]
- hydroxylapatite column chromatography and 4-hydroxy-alpha-cyanocinnamic acid-AH-Sepharose column chromatography; Saccharomyces cerevisiae [Pohanka 2009]

Application:
- carbon paste electrode-based biosensor with immobilized D-LCR seems to be optimal for analysis, representing significant advantage due to simplification of the whole device, i.e., the sensor exerts lower limit of detection under supposed concentration of D-lactate in real samples, low material demands, simplicity of D-LCR biosensor and short total time of analysis of about 2 min, pointing at the sensor possibilities in commercial applications; Saccharomyces cerevisiae [Pohanka 2008]
- synthesis (Pseudomonas stutzeri containing D-lactate dehydrogenase can act as a novel biocatalyst for pyruvate production from DL-lactate); Pseudomonas stutzeri [Hao 2007]

Names used:
- AtD-LDH; Arabidopsis thaliana [Welchen 2016]
- cytochromec-dependent D-LDH; Oryza sativa Indica Group [An 2017]
- D-iLDH; Pseudomonas stutzeri [Ma 2007]
- D-lactate cytochrome c oxidoreductase; Arabidopsis thaliana, Saccharomyces cerevisiae, Ogataea angusta [Engqvist 2009, Pohanka 2008, Karkovska 2016]
- D-lactate dehydrogenase (cytochrome); Ogataea angusta [Karkovska 2016]
- D-lactate dehydrogenase [cytochrome], mitochondrial; Arabidopsis thaliana [Welchen 2016]
- D-lactate ferricytochrome c oxidoreductase; Arabidopsis thaliana [Welchen 2016]
- D-lactate: cytochrome c oxidoreductase; Ogataea angusta [Karkovska 2016]
- D-LCR; Saccharomyces cerevisiae [Pohanka 2008]
- D-LDH; Arabidopsis thaliana, Homo sapiens [Engqvist 2009, de Bari 2013]
- DLD; Homo sapiens, Arabidopsis thaliana [de Bari 2013, Welchen 2016]
- DLD1; Ogataea angusta [Karkovska 2016, Smutok 2014]
- DLDH; Ogataea angusta [Karkovska 2016, Smutok 2014]
- glycolate deshydrogenase; Arabidopsis thaliana [Welchen 2016]
- iLDH; Pseudomonas stutzeri [Hao 2007]
- L-lactate-cytochrome c oxidoreductase; Ogataea angusta [Smutok 2014]
- NAD+-independent LDH; Pseudomonas stutzeri [Hao 2007]
- Os07g06890; Oryza sativa Indica Group [An 2017]

References:
[Gregolin 1963] Gregolin, C.; Singer, T.P. The lactic dehydrogenase of yeast. III. D(-)lactic cytochrome c reductase, a zinc-flavoprotein from aerobic yeast (1963), Biochim. Biophys. Acta, 67, 201-218.
[Olson 1979a] Olson, S.T.; Massey, V. Purification and properties of the flavoenzyme D-lactate dehydrogenase from Megasphaera elsdenii (1979), Biochemistry, 18, 4714-4723.
[Ogata 1981] Ogata, M.; Arihara, K.; Yagi, T. D-Lactate dehydrogenase of Desulfovibrio vulgaris (1981), J. Biochem., 89, 1423-1431.
[Lodi 1994] Lodi, T.; O'Connor, D.; Goffrini, P.; Ferrero, I. Carbon catabolite repression in Kluyveromyces lactis: isolation and characterization of the KlDLD gene encoding the mitochondrial enzyme D-lactate ferricytochrome c oxidoreductase (1994), Mol. Gen. Genet., 244, 622-629.
[Lodi 1998] Lodi, T.; Goffrini, P.; Bolondi, I.; Ferrero, I. Transcriptional regulation of the KlDLD gene, encoding the mitochondrial enzyme D-lactate ferricytochrome c oxidoreductase in Kluyveromyces lactis: effect of Klhap2 and fog mutations (1998), Curr. Genet., 34, 12-20.
[Horikiri 2004] Horikiri, S.; Aizawa, Y.; Kai, T.; Amachi, S.; Shinoyama, H.; Fujii, T. Electron acquisition system constructed from an NAD-independent D-lactate dehydrogenase and cytochrome c2 in Rhodopseudomonas palustris No. 7 (2004), Biosci. Biotechnol. Biochem., 68, 516-522.
[Hao 2007] Hao, J.; Ma, C.; Gao, C.; Qiu, J.; Wang, M.; Zhang, Y.; Cui, X.; Xu, P. Pseudomonas stutzeri as a novel biocatalyst for pyruvate production from DL-lactate (2007), Biotechnol. Lett., 29, 105-110.
[Ma 2007] Ma, C.; Gao, C.; Qiu, J.; Hao, J.; Liu, W.; Wang, A.; Zhang, Y.; Wang, M.; Xu, P. Membrane-bound L- and D-lactate dehydrogenase activities of a newly isolated Pseudomonas stutzeri strain (2007), Appl. Microbiol. Biotechnol., 77, 91-98.
[Engqvist 2009] Engqvist, M.; Drincovich, M.F.; Fluegge, U.I.; Maurino, V.G. Two D-2-hydroxy-acid dehydrogenases in Arabidopsis thaliana with catalytic capacities to participate in the last reactions of the methylglyoxal and beta-oxidation pathways (2009), J. Biol. Chem., 284, 25026-25037.
[Pohanka 2008] Pohanka, M.; Zboril, P. Amperometric biosensor for D-lactate assay (2008), Food Technol. Biotechnol., 46, 107-110.
[Pohanka 2009] Pohanka, M.; Zboril, P.; Pikula, J. D-Lactate dehydrogenase (cytochrome) from saccharomyces cerevisiae purification by fast protein liquid chromatography (2009), Pol. J. Chem., 83, 415-420.
[de Bari 2013] de Bari, L.; Moro, L.; Passarella, S. Prostate cancer cells metabolize D-lactate inside mitochondria via a D-lactate dehydrogenase which is more active and highly expressed than in normal cells (2013), FEBS Lett., 587, 467-473.
[Karkovska 2016] Karkovska, M.; Smutok, O.; Gonchar, M. Laboratory prototype of bioreactor for oxidation of toxic D-lactate using yeast cells overproducing D-lactate cytochrome c oxidoreductase (2016), BioMed Res. Int., 2016, 4652876 .
[Welchen 2016] Welchen, E.; Schmitz, J.; Fuchs, P.; Garcia, L.; Wagner, S.; Wienstroer, J.; Schertl, P.; Braun, H.P.; Schwarzlaender, M.; Gonzalez, D.H.; Maurino, V.G. D-Lactate dehydrogenase links methylglyoxal degradation and electron transport through cytochrome c (2016), Plant Physiol., 172, 901-912 .
[Smutok 2014] Smutok, O.V.; Dmytruk, K.V.; Karkovska, M.I.; Schuhmann, W.; Gonchar, M.V.; Sibirny, A.A. D-Lactate-selective amperometric biosensor based on the cell debris of the recombinant yeast Hansenula polymorpha (2014), Talanta, 125, 227-232 .
[An 2017] An, B.; Lan, J.; Deng, X.; Chen, S.; Ouyang, C.; Shi, H.; Yang, J.; Li, Y. Silencing of D-lactate dehydrogenase impedes glyoxalase system and leads to methylglyoxal accumulation and growth inhibition in rice (2017), Front. Plant Sci., 8, 2071 .